Automatic matches of the figure's words to Homo sapiens gene names (unchecked): IGF1R, GRB2, PI3, PDK1, EIF4E, AKT3, AKT1, AKT2, CTNNB1, BAD, TSC2, MTOR
Automatic matches of the figure's words to Mus musculus gene names (unchecked): Grb2, ras, Pdk1, Eif4e, Akt3, Akt1, Akt2, Ctnnb1, Bad, Tsc2, Mtor

Caption: Upon binding IGF, the IGF-1R recruits scaffold proteins that direct the intracellular signaling down two major IGF-responsive pathways. Acting via Grb2 and SOS recruitment, IGF enhances cell proliferation by activation of the loop of cyclins and their cyclin-dependent kinases (left). Alternatively, recruitment of PI3-K via IRS proteins activates Akt (formally known as protein kinase B), which is a master switch involved in survival, hypertrophy, differentiation and transcriptional activation (right). These two pathways are not independent, as illustrated by the ability of IGF to enhance cell proliferation via Akt - TSC - p27 - CDK or Akt – forkhead - cyclin. Presumably, all these branches could be activated in most types of cells, but the requirement of any given pathway for a respective physiological response depends on what primary path is limiting. For instance, IGF-dependent Erk activation is limiting for myoblast proliferation [, ], but IGF-dependent PI3-K activation is the restrictive critical pathway for breast tumor cell proliferation [].
Paper: Regulation of IGF-I Function by Proinflammatory Cytokines: At the Interface of Immunology and Endocrinology. Jason C. O’Connor, et al. Cell Immunol. ;252(1-2):91-110. PMC2615236, F1
Pathway figure: Regulation of IGF-I Function by Proinflammatory Cytokines: At the Interface of Immunology and Endocrinology
